Chorismate biosynthesis in Flavobacterium psychrophilum (strain ATCC 49511 / DSM 21280 / CIP 103535 / JIP02/86)

Class: Metabolic intermediate biosynthesis

Sub-pathway: chorismate from D-erythrose 4-phosphate and phosphoenolpyruvate
Step 5 of 7: Shikimate kinase, gene aroK (FP1443), UniProt A6GZJ6, EC 2.7.1.71
  shikimate + ATP = 3-phosphoshikimate + ADP + H(+) [RHEA:13121]
  Cofactors: Mg(2+)
  Location: Cytoplasm
  Function: Catalyzes the specific phosphorylation of the 3-hydroxyl group of shikimic acid using ATP as a cosubstrate.
  Evidence for the pathway: by sequence model
Step 7 of 7: Chorismate synthase, gene aroC (FP0765), UniProt A6GXP5, EC 4.2.3.5
  5-O-(1-carboxyvinyl)-3-phosphoshikimate = chorismate + phosphate [RHEA:21020]
  Cofactors: FMNH2
  Evidence for the pathway: by sequence model
